Possible Homo sapiens genes, matched automatically to the figure's text: SERPINH1, PLOD2, MIA3

Caption: Heat shock protein 47 (HSP47) is an ER resident chaperone able to specifically bind type I procollagen molecules, preventing local unfolding and lateral aggregation and/or fibril formation. In the ER, HSP47 interacts with the chaperone peptidyl prolyl cis-trans isomerase 65-KDa FK506-binding protein (FKBP65) and the lysyl hydroxylase 2 (LH2). The stability of this complex is regulated by the master effector of the unfolded protein response (UPR) pathway, Bip. Upon binding to HSP47, procollagen trafficking towards Golgi is mediated by the formation of larger COPII vesicles derived by the HSP47 anchorage to the SH3 domain of the ER protein TANGO1. Once reaching the Golgi, HSP47 releases its cargo in a pH dependent manner and it is recycled back to the ER thanks to the presence of a C-terminal RDEL retention signal.HSP47 interacts also with the Ire1α effector of the UPR, thus modulating the adaptive UPR.
Paper: Bone biology: insights from osteogenesis imperfecta and related rare fragility syndromes. Roberta Besio, et al. FEBS J. ;286(15):3033-3056. PMC7384889, Figure 2:
Pathway figure: Bone biology: insights from osteogenesis imperfecta and related rare fragility syndromes
